# Whrn homodimer complex

Organism: Mus musculus
Source: CORUM
Purification: coimmunoprecipitation
Reference: PMID 15590698

Subunits (1):
- Whrn (whirlin): Whirlin

Functions: cell differentiation; ear development
